Acetyl-CoA biosynthesis in Streptococcus pyogenes serotype M12 (strain MGAS2096)

Class: Metabolic intermediate biosynthesis

Sub-pathway: acetyl-CoA from acetate
Step 1 of 2: Acetate kinase, gene ackA (MGAS2096_Spy0097), UniProt Q1JE09, EC 2.7.2.1
  acetate + ATP = acetyl phosphate + ADP [RHEA:11352]
  Cofactors: Mg(2+), Mn(2+)
  Location: Cytoplasm
  Function: Catalyzes the formation of acetyl phosphate from acetate and ATP. Can also catalyze the reverse reaction.
  Evidence for the pathway: by sequence model
